Organism: Pseudomonas paraeruginosa PA7
EC: 2.7.7.60
Copies in the complex: 2

Reactions catalysed
2-C-methyl-D-erythritol 4-phosphate + Cytidine triphosphate + Hydrogen Ion => Pyrophosphate + 4-(cytidine 5'-diphospho)-2-C-methyl-D-erythritol

Function
Catalyzes the formation of 4-diphosphocytidyl-2-C-methyl-D-erythritol from CTP and 2-C-methyl-D-erythritol 4-phosphate (MEP).

Enzyme or complex: 4-diphosphocytidyl-2C-methyl-D-erythritol synthase (2-C-methyl-D-erythritol 4-phosphate cytidylyltransferase, ispD, UniProt A6V1F5)